Pathway figure: Schematic representation of the endosomal pathway of cellular entry of diphtheria toxin, DT (adapted from )
Paper: pH-Triggered Conformational Switching along the Membrane Insertion Pathway of the Diphtheria Toxin T-Domain. Alexey S. Ladokhin. Toxins (Basel). 2013 Aug;5(8):1362-1380. PMC3760040, F1

Caption: Schematic representation of the endosomal pathway of cellular entry of diphtheria toxin, DT (adapted from []). The toxin consists of three domains: receptor-binding (R) domain, responsible for initiating endocytosis by binding to the heparin-binding EGF (epidermal growth factor)-like receptor; translocation (T)-domain; and catalytic (C)-domain, blocking protein synthesis via modification of elongation factor 2. This review is concerned with pH-triggered conformational change of the T-domain resulting in refolding, membrane insertion and translocation of the C-domain (highlighted by the red rectangle).
